MNXR205306: reaction in the MetaNetX namespace

Reaction: 4-Cholesten-7?,12?,24-Triol-3-One (MNXM1560529) + NADP(+) (MNXM5) + H2O (WATER) = 7Alpha,24-Dihydroxycholest-4-En-3-One (MNXM1560530) + H(+) (MNXM1) + O2 (MNXM735438) + NADPH (MNXM738702)
Mass and charge balanced.
Compounds:
- 4-Cholesten-7?,12?,24-Triol-3-One (MNXM1560529; vmhM:M00976), C27H44O4, charge 0, SMILES CC(C)C(O)CC[C@@H](C)[C@H]1CC[C@H]2C3[C@H](O)CC4=CC(=O)CCC4(C)[C@H]3C[C@H](O)C12C
- NADP(+) (MNXM5; chebi:58349), C21H25N7O17P3, charge -3, SMILES NC(=O)C1=CC=C[N+]([C@@H]2O[C@H](COP(=O)([O-])OP(=O)([O-])OC[C@H]3O[C@@H](N4C=NC5=C4N=CN=C5N)[C@H](OP(=O)([O-])[O-])[C@@H]3O)[C@@H](O)[C@H]2O)=C1
- H2O (WATER; mnx:WATER), H2O, charge 0, SMILES [H]O[H]
- 7Alpha,24-Dihydroxycholest-4-En-3-One (MNXM1560530; vmhM:M00978), C27H44O3, charge 0, SMILES CC(C)C(O)CCC(C)C1CCC2C3C(O)CC4=CC(=O)CCC4(C)C3CCC12C
- H(+) (MNXM1; mnx:PROTON), H, charge 1, SMILES [H+]
- O2 (MNXM735438; chebi:15379), O2, charge 0, SMILES O=O
- NADPH (MNXM738702; chebi:57783), C21H26N7O17P3, charge -4, SMILES NC(=O)C1=CN([C@@H]2O[C@H](COP(=O)([O-])OP(=O)([O-])OC[C@H]3O[C@@H](N4C=NC5=C4N=CN=C5N)[C@H](OP(=O)([O-])[O-])[C@@H]3O)[C@@H](O)[C@H]2O)C=CC1

The same reaction in each source database:
- VMH HMR_1739: O2 + h + Nicotinamide adenine dinucleotide phosphate - reduced + 7Alpha,24-Dihydroxycholest-4-En-3-One => Water + Nicotinamide adenine dinucleotide phosphate + 4-Cholesten-7?,12?,24-Triol-3-One
